One subsystem of iRM23NL: Genome-scale metabolic model of Rothia mucilaginosa DSM20746 (BioModels MODEL2310240001), a genome-scale metabolic model of Rothia mucilaginosa ATCC 25296: 2 reactions and 2 genes.

1. Acyl Carrier Protein Synthase, EC 3.6.1.-
   CoA + H2O => 2 H+ + Pantetheine 4'-phosphate + Adenosine 3',5'-bisphosphate  (cytosol)
   Genes: ROTMU0001_RS03980

2. Proline dehydrogenase, EC 1.5.-.-, 1.5.99.8
   FAD + L-Proline <=> 1-Pyrroline-5-carboxylate + FADH2 + H+  (cytosol)
   Genes: ROTMU0001_RS01385

Subsystem: Carbapenem biosynthesis